Regulon: STP2 regulon (part 1 of 6)
Species: Candida albicans SC5314
Database: YEASTRACT+
Systematic name: C1_13350W_A
Product: Stp2p
Targets: 6019 genes: 0 with DNA binding evidence, 6019 with expression evidence, 0 with both
Sign: positive means that the factor raises the gene's expression

RT-PCR - wt vs TF mutant (indirect evidence; PMID 16227594). Strain SC5314. Condition: SD medium + glutamine. Genes positively regulated (2):
GAP1, GAP2

RT-PCR - wt vs TF mutant (indirect evidence; PMID 26351284). Strain SC5314. Condition: Alkalizing conditions. Genes positively regulated (2):
ATO1, ATO5

RNA-seq - wt vs TF mutant (indirect evidence; PMID 32094252). Strain Unknown. Condition: YNBA growth with casamino acids for 1h at 37.C. Genes positively regulated (7):
ASG7, C2_10070W_A, C3_04980W_A, C3_00020W_A, C1_06140C_A, C1_01310W_A, C5_00410W_A

RNA-seq - wt vs TF mutant (indirect evidence; PMID 32094252). Strain Unknown. Condition: YNBA growth with casamino acids for 1h at 37.C. Genes negatively regulated (9):
C1_05690C_A, C1_12090C_A, C4_06640C_A, CR_01220W_A, C2_08300C_A, C3_01270W_A, CR_01860W_A, C7_02230W_A, C7_03740C_A

RT-PCR - wt vs TF mutant (indirect evidence; PMID 32425915). Strain SC5314. Condition: RPMI growth for 60 min. Genes positively regulated (5):
ALS3, ECE1, GAP1, HIP1, HWP1

RT-PCR - wt vs TF mutant (indirect evidence; PMID 32425915). Strain SC5314. Condition: RPMI growth for 60 min. Genes negatively regulated (1):
GCN4

RNA-seq analysis - WT vs TF Deletion (indirect evidence; PMID 32094252). Strain SC5314. Condition: Grown on YNBA supplemented with casamino acids for 1 h at 37°C in a shaking incubator (180 rpm). Transcription factor gene deletion. Genes positively regulated (1406):
AAH1, AAT22, ABP140, ABP2, ACC1, ACE2, ACP1, ACP12, ACS2, ACT1, ADE1, ADE13, ADE17, ADE2, ADE4, ADE5,7, ADE6, ADE8, ADK1, ADO1, AFG3, VIP1, AGP2, AIP2, ALG8,
ALI1, ALO1, ALP1, ALS1, ALS3, AMN1, ANB1, APE2, APL2, APL4, APM1, APT1, ARC1, ARF2, ARF3, ARL1, ARL3, ARX1, ASC1, ASE1, ATP1, ATP14, ATP16, ATP17, ATP18,
ATP19, ATP2, ATP20, ATP3, ATP4, ATP5, BAS1, BEM1, BEM2, BFR1, BMH1, BMT1, BMT4, BNA4, BRG1, C1_00100C_A, C1_00160C_A, C1_00200C_A, C1_00210C_A, C1_00450C_A, C1_00460W_A, C1_00510W_A, C1_00540C_A, C1_00700W_A, C1_00810W_A,
C1_00980W_A, C1_01010W_A, C1_01090C_A, C1_01180C_A, C1_01250W_A, C1_01580W_A, C1_01680C_A, C1_01860W_A, C1_01910W_A, C1_01940C_A, C1_02290C_A, C1_02330C_A, C1_02410C_A, C1_02430C_A, C1_02490C_A, C1_02650W_A, C1_02770W_A, C1_02830W_A, C1_03280W_A, C1_03360W_A, C1_03370W_A, C1_03620C_A, C1_03790C_A, NUE2, C1_03940W_A,
C1_04030W_A, BST1, C1_04280C_A, C1_04340C_A, C1_04370C_A, C1_04590W_A, C1_04600C_A, C1_04780C_A, C1_04820C_A, C1_04910C_A, C1_04970W_A, C1_04980C_A, C1_05180C_A, C1_05190C_A, C1_05210C_A, C1_05270C_A, C1_05400C_A, C1_05490C_A, C1_05630C_A, C1_05660C_A, C1_05720W_A, C1_05730W_A, C1_05790W_A, C1_05900W_A, C1_05920W_A,
QCR10, C1_06070W_A, C1_06190C_A, C1_06440C_A, C1_06470W_A, C1_06640C_A, C1_06670W_A, C1_06700W_A, C1_06770W_A, C1_06840C_A, C1_06890C_A, C1_07160C_A, C1_07220W_A, C1_07400C_A, C1_07630W_A, C1_07790C_A, C1_07920W_A, C1_07940W_A, C1_07980C_A, NUO4, C1_08080C_A, C1_08110W_A, C1_08350C_A, C1_08470W_A, C1_08520C_A,
C1_08610C_A, C1_08630W_A, C1_08690W_A, C1_08730W_A, C1_08920W_A, C1_09020W_A, C1_09210C_A, C1_09350W_A, C1_09430W_A, C1_09500W_A, C1_09620C_A, C1_09810W_A, C1_09820C_A, C1_10110W_A, C1_10200C_A, C1_10250C_A, C1_10320W_A, C1_10470W_A, C1_10620W_A, C1_10840C_A, C1_10960W_A, C1_11050W_A, C1_11120C_A, C1_11720W_A, C1_11730W_A,
C1_11760C_A, C1_11780W_A, C1_11860W_A, C1_11880W_A, CWP419, C1_12110C_A, C1_12250C_A, C1_12280C_A, C1_12470W_A, C1_12610W_A, C1_12980W_A, C1_12990W_A, C1_13000W_A, C1_13010W_A, C1_13040C_A, C1_13060C_A, C1_13130C_A, C1_13330C_A, C1_13720W_A, C1_14090W_A, C1_14160W_A, LSM5, C1_14520W_A, C1_14630C_A, C2_00060C_A,
HMA1, C2_00310W_A, C2_00400C_A, RSC58, C2_00590W_A, C2_00700W_A, C2_00730C_A, C2_00820W_A, C2_01030W_A, C2_01070W_A, VPS54, C2_01260W_A, C2_01340W_A, NRI1, C2_01630W_A, C2_01690W_A, C2_01720C_A, C2_01740C_A, C2_01760C_A, C2_01920C_A, C2_01930C_A, C2_02000W_A, C2_02050C_A, C2_02090W_A, C2_02120W_A,
C2_02170W_A, ZRC1, C2_02220C_A, C2_02260W_A, C2_02270C_A, C2_02280W_A, C2_02310W_A, C2_02540W_A, C2_02710C_A, C2_02720W_A, C2_02960C_A, C2_03130W_A, C2_03450W_A, C2_03530W_A, C2_03560C_A, C2_03830W_A, C2_03950W_A, C2_04100W_A, C2_04110W_A, C2_04160W_A, C2_04180C_A, C2_04300C_A, C2_04330C_A, TIF33, C2_04490W_A,
C2_04500W_A, C2_04790C_A, C2_04820W_A, C2_05160C_A, C2_05270W_A, C2_05300C_A, C2_05400W_A, C2_05410W_A, C2_05420C_A, C2_05590C_A, C2_05710C_A, OSH4, C2_05760C_A, C2_05960C_A, C2_06200C_A, C2_06320W_A, C2_06400C_A, C2_06410W_A, C2_06440C_A, C2_06750C_A, C2_06760C_A, C2_06770W_A, C2_06800C_A, C2_06930C_A, C2_06950C_A,
C2_07010W_A, C2_07030C_A, C2_07180W_A, C2_07190C_A, C2_07200W_A, C2_07290W_A, C2_07420W_A, C2_07540W_A, C2_07550W_A, C2_07680W_A, C2_07800W_A, C2_08160C_A, C2_08650W_A, C2_08900W_A, C2_09040W_A, PPR11, RHA1, C2_09510C_A, C2_09540W_A, C2_09610W_A, C2_09780C_A, COE1, C2_10010C_A, C2_10020C_A, C2_10060C_A,
PPR7, C2_10160W_A, C2_10200W_A, C2_10320C_A, C2_10800W_A, C2_10820C_A, C3_00010C_A, C3_00030C_A, C3_00340W_A, C3_00410C_A, C3_00450C_A, C3_00620C_A, C3_00730W_A, C3_00840C_A, NDU1, C3_01090W_A, C3_01100W_A, C3_01170W_A, C3_01520C_A, C3_01610W_A, C3_01680C_A, C3_01800C_A, C3_01850W_A, C3_01940C_A, C3_01950C_A,
C3_02030W_A, C3_02180C_A, C3_02190C_A, C3_02210C_A, C3_02270W_A, C3_02290W_A, YSY6, C3_02710W_A, C3_02720W_A, C3_02880W_A, C3_03130C_A, C3_03190C_A, C3_03200C_A, C3_03260W_A, C3_03270W_A, C3_03340C_A, C3_03560W_A, C3_03820C_A, C3_03920W_A, QCR6, SNU13, C3_04590W_A, C3_04620C_A, C3_04780C_A, C3_04790W_A,
C3_04810C_A, C3_05150W_A, C3_05280C_A, C3_05440C_A, C3_05450C_A, C3_05880C_A, C3_06050C_A, C3_06240C_A, C3_06370C_A, C3_06540C_A, C3_06670C_A, C3_06700C_A, C3_06740W_A, C3_06750W_A, C3_06830C_A, C3_07130W_A, C3_07390C_A, C3_07400W_A, C3_07420W_A, EVP1, C3_07550C_A, C3_07700W_A, C3_07820W_A, C3_07840C_A, C3_07940W_A,
C4_00210W_A, C4_00230W_A, C4_00250W_A, C4_00330C_A, C4_00660W_A, C4_00750C_A, C4_00810C_A, C4_00820W_A, C4_00880W_A, C4_01140C_A, C4_01220C_A, C4_01580C_A, C4_01600C_A, C4_01610C_A, C4_01620C_A, C4_01630C_A, C4_01660W_A, C4_01710C_A, C4_01720C_A, C4_01990W_A, GPI14, C4_02420C_A, C4_02450W_A, C4_02460W_A, C4_02780W_A,
C4_02850W_A, C4_03040W_A, CPD2, C4_03400W_A, C4_03410W_A, C4_03700W_A, C4_03720C_A, C4_03730C_A, C4_03750C_A, C4_03780C_A, C4_04010W_A, C4_04130W_A, C4_04380C_A, C4_04390W_A, C4_04500C_A, C4_04720W_A, C4_04820C_A, C4_04860W_A, C4_04970C_A, C4_04980W_A, PIS1, C4_05250W_A, C4_05260W_A, C4_05310W_A, C4_05360C_A,
C4_05390W_A, C4_05400C_A, C4_05850C_A, NUM11, C4_06170C_A, C4_06210C_A, C4_06840W_A, C4_06850C_A, C4_07140W_A, C4_07160W_A, C4_07260W_A, C5_00030W_A, C5_00040C_A, C5_00050W_A, C5_00060C_A, C5_00080C_A, C5_00130C_A, C5_00160W_A, C5_00260W_A, C5_00280C_A, C5_00320W_A, C5_00350C_A, C5_00390C_A, C5_00400C_A, C5_00510W_A,
C5_00790C_A, C5_00820W_A, C5_00850C_A, C5_01020C_A, C5_01050C_A, C5_01070C_A, C5_01110W_A, PPR4, C5_01150C_A, C5_01160C_A, C5_01220W_A, C5_01230C_A, C5_01530C_A, C5_01540W_A, C5_01550C_A, C5_01610W_A, C5_01870W_A, C5_02040W_A, DOP1, C5_02190C_A, C5_02210W_A, C5_02330W_A, OPY1, C5_02390C_A, C5_02590C_A,
C5_02620C_A, C5_02640W_A, C5_02660C_A, C5_02740W_A, C5_02800C_A, C5_02850W_A, C5_02920W_A, C5_02990W_A, C5_03100C_A, C5_03150W_A, C5_03170C_A, C5_03290C_A, C5_03410C_A, C5_03430W_A, C5_03440W_A, C5_03450W_A, C5_03530C_A, C5_03550W_A, C5_03850W_A, C5_03910C_A, C5_03930C_A, C5_04140W_A, C5_04290C_A, C5_04300C_A, C5_04340W_A,
C5_04350C_A, C5_04530W_A, C5_04550W_A, C5_04620C_A, C5_04720C_A, C5_05020C_A, C5_05140W_A, COR1, C5_05250C_A, C6_00090W_A, RHT1, NUO3, OCT1, C6_00520W_A, SME1, C6_00550W_A, C6_00810C_A, C6_00900C_A, C6_00920W_A, AEP1, C6_01050W_A, C6_01120C_A, C6_01220C_A, C6_01460C_A, C6_01520W_A,
PMP1, C6_01540C_A, C6_01590W_A, C6_01780C_A, C6_01880W_A, C6_01980C_A, C6_02160W_A, C6_02290C_A, C6_02330W_A, C6_02370C_A, C6_02380W_A, C6_02460C_A, C6_02470W_A, C6_02480W_A, C6_02690C_A, C6_02740W_A, C6_02880W_A, C6_02980C_A, C6_03070C_A, C6_03090W_A, C6_03130W_A, EMF1, C6_03380W_A, C6_03390W_A, C6_03440W_A,
C6_03550C_A, C6_03730C_A, C6_03950C_A, C6_03960W_A, C6_04050W_A, C6_04060W_A, C6_04070C_A, C6_04080W_A, C6_04180W_A, C6_04250W_A, C6_04450W_A, C6_04560W_A, C7_00010C_A, C7_00070C_A, C7_00140C_A, C7_00190W_A, C7_00310C_A, C7_00410C_A, C7_00500W_A, C7_00630C_A, KEX1, C7_01000C_A, C7_01010W_A, C7_01020C_A, C7_01030C_A,
C7_01160C_A, C7_01350C_A, QCE1, C7_01380W_A, C7_01390W_A, C7_01440W_A, C7_01510W_A, COE2, C7_01600W_A, C7_01610W_A, C7_01680C_A, C7_01880C_A, C7_02120C_A, C7_02290W_A, C7_02310C_A, C7_02340C_A, C7_02460C_A, C7_02480W_A, C7_02600C_A, C7_02850W_A, C7_03000C_A, SAP190, C7_03050W_A, C7_03200C_A, C7_03270W_A,
C7_03380W_A, C7_03480W_A, C7_03640C_A, C7_03660C_A, C7_03800W_A, C7_03830C_A, C7_03840W_A, C7_03880C_A, C7_03990C_A, C7_04060W_A, C7_04200C_A, CAG1, CAM1, CAM1-1, CAN2, CBF1, CBK1, CBR1, CCT5, CCT6, CCT7, CCW14, CDA2, CDC20, CDC24,
CDC3, CDC5, CEF3, CEK1, CFL11, CFL2, CFL4, CHA1, CHS1, CHS2, CHS3, CHS8, CHT2, CHT3, CIT1, CKB1, CKS1, CLA4, CLB2, CMP1, CNT, COF1, COI1, COQ4, COQ5,
COX11, COX13, COX15, COX17, COX4, COX5, COX6, COX7, COX8, COX9, CPH1, CPH2, CRH11, CR_00230W_A, CR_00340C_A, CR_00450C_A, CR_00490W_A, CR_00530W_A, CR_00570W_A, CR_00910W_A, CR_00990W_A, CR_01020C_A, CR_01100C_A, CR_01300W_A, CR_01370C_A,
GPI15, CR_01490C_A, CR_01570W_A, CR_01600C_A, CR_01780W_A, BIO4, BIO3, FRK1, CR_02320W_A, CR_02380C_A, CR_02620C_A, CR_02700W_A, CR_02890C_A, MRP21, CR_03110W_A, CR_03120W_A, CR_03250C_A, VHT1, CR_03350C_A, CR_03400W_A, CR_03530W_A, CR_03600C_A, CR_03660C_A, CR_03740C_A, CR_03760W_A,
CR_03780C_A, CR_03840C_A, CR_03870W_A, CR_03950W_A, SEC63, CR_04120C_A, CR_04140W_A, CR_04240C_A, CR_04300W_A, CR_04580W_A, CR_04600W_A, CR_04650W_A, CR_04750W_A, CR_04770C_A, CR_04830C_A, CR_04920W_A, CR_05130C_A, CR_05150W_A, CR_05160C_A, CR_05210W_A, CR_05310W_A, CR_05470C_A, CR_05970C_A, CR_06190C_A, CR_06200C_A,
CR_06210C_A, CR_06220C_A, CR_06500C_A, CR_06530W_A, CR_06630W_A, CR_06680C_A, CR_07020W_A, CR_07120C_A, CR_07170W_A, CR_07320C_A, CR_07370W_A, CR_07460C_A, CR_07470W_A, CR_07670W_A, CR_07690W_A, CR_07760W_A, CR_08130W_A, CR_08140W_A, CR_08280W_A, CR_08400C_A, CR_08480C_A, UBC9, CR_08640C_A, CR_08930C_A, SLP3,
CR_09040W_A, CR_09110C_A, CR_09330C_A, UBC7, CR_09510C_A, CR_09560C_A, CR_09570W_A, CR_09580C_A, CR_09590W_A, CR_09620C_A, CR_09660W_A, CR_09670C_A, GNP2, CR_10040W_A, CR_10120C_A, CR_10140W_A, CR_10170C_A, CR_10380C_A, CR_10400W_A, CR_10460W_A, CR_10750C_A, CR_10760C_A, SMD1, CR_10830C_A, CSE4,
CSH3, CST20, CTF1, CYB5, CYC1, CYC3, CYK3, CYS3, CYS4, CYT1, CYT2, DAD3, DBF2, DBP2, DBP5, DCK1, DCR1, DEF1, DFI1, DIP5, DNM1, DPM1, DPM2, DPM3, DPS1-1,
DSE1, DTD2, EAP1, EBP1, ECM33, EFB1, EFT2, EGD1, EGD2, EHT1, EIF4E, ELF1, EMP46, ENA21, ENG1, ERF1, ERG1, ERG10, ERG11, ERG12, ERG13, ERG2, ERG20, ERG24, ERG25,
ERG251, ERG28, ERG3, ERG4, ERG5, ERG6, ERG9, ERV1, ERV29, ERV46, EXG2, FAD2, FAS1, FAS2, FAV2, FBP1, FCA1, FCR1, FCY2, FCY21, FESUR1, FET34, FGR16, FGR29, FGR34,
FGR39, FGR41, FGR44, FLC3, FLU1, FMA1, FMT1, FRE10, FRS1, FRS2, FTH2, FTR1, FUM12, FUN12, GAC2, GAP1, GAP2, GAP6, GAR1, GBP2, GCD1, GCD11, GCD2, GCD7, GCN1,
GCN20, GCV1, GCV2, GCV3, GDH2, GFA1, GIT1, GLC7, GLO3, GLY1, GNP1, GNP3, GPA2, GPI8, GPR1, GPX1, GPX2, GRF10, GRX3, GSP1, GUA1, GUK1, GUS1, GUT1, GWT1,
GZF3, HAC1, HAP41, HCR1, HEM13, HET1, HGC1, HGH1, HGT10, HGT20, HMG1, HMS1, HMT1, HOF1, HPA2, HPT1, HSP31, HSP60, HST3, HTA3, HTS1, HUT1, HWP1, HYR1, HYS2,
IDH1, IDH2, IDI1, IFM1, IFR2, IHD1, IMG2, IMH3, INN1, IPK2, IQG1, IRA2, IRO1, KAR2, KAR4, KGD1, KGD2, KIP2, KRE1, KRE30, KRS1, LAB5, LAC1, LAT1, LEA1,
LHP1, LMO1, LPD1, LRG1, LSC1, LSC2, MAE1, MAK21, MAM33, MAS1, MAS2, MCI4, MCM1, MSC7, MCU1, MDG1, MDH1, MDH1-1, MDJ1, MDL1, MDL2, MDM34, MDN1, MEF2, MET6,
MET8, MEU1, MEX67, MGE1, MGM101, MIA40, MIR1, MIS11, MKC1, MLC1, MLP1, MMD1, MNN1, MNN10, MNN11, MNN12, MNN2, MNN24, MNS1, MP65, C5_01700W_A, MRP17, MRP2, MRP20, MRP7,
MRPL10, MRPL19, MRPL27, MRPL3, MRPL33, MRPL37, MRPL40, MRPL6, MRPL8, MRPS9, MRS4, MRS7, MRT4, MSB1, MSB2, MSF1, MSH3, MSI3, MSK1, MSM1, MSS116, MSS51, MST1, MSW1, MTG2,
MTM1, MTO1, MTS1, MUP1, MVD, MYO2, NAG3, NAM2, NAT2, NCP1, NDE1, NDH51, NEP1, NHP2, NIP1, NOP1, NOP10, NOP5, NOT3, NPL3, NSA1, NTF2, NUC2, NUO1, NUO2,
OFI1, ORM1, OST1, OYE23, PAM16, PAM17, PAM18, PAN6, PAP1, PBS2, PCK1, PDA1, PDB1, PDI1, PDR17, PES1, PET100, PET127, PET9, PGA11, PGA14, PGA18, PGA23, PGA26, PGA34,
PGA37, PGA38, PGA44, PGA48, PGA53, PGA54, PGA59, PGA61, PGA63, PHA2, PHB2, PHO13, PHO4, PHO88, PIM1, PKC1, PLB3, PLB4.5, PMA1, PMT2, PMT4, PMT5, PMT6, PPG1, PPT1,
PRO3, PRS, PRS1, PRT1, PST3, PTC8, PTP3, PTR22, PUF3, PUS4, PUS7, PUT2, QCR2, QCR7, QCR8, QCR9, RAC1, RAD32, RAP1, RAT1, RBE1, RBT1, RBT5, RCE1, RCL1,
RDI1, RDN25, RDN5, RDN58, RET2, REX2, RFX2, RHD2, RHD3, RHO1, RHO2, RHO3, RIM2, RIP1, RKI1, RLI1, RLM1, RLP24, RMS1, RNA1, ROA1, ROB1, RPA135, RPA190, RPA34,
RPB11, RPB7, RPB8, RPC10, RPC11, RPC19, RPC31, RPC40, RPD3, RPF2, RPG1A, RPL10, RPL10A, RPL11, RPL12, RPL13, RPL14, RPL15A, RPL16A, RPL17B, RPL18, RPL19A, RPL2, RPL20B, RPL21A,
RPL23A, RPL24A, RPL25, RPL27A, RPL28, RPL29, RPL3, RPL30, RPL32, RPL35, RPL37B, RPL38, RPL39, RPL40B, RPL42, RPL43A, RPL4B, RPL5, RPL6, RPL82, RPL8B, RPL9B, RPM2, RPO26, RPO41,
RPP0, RPP1A, RPP1B, RPP2A, RPP2B, RPS1, RPS10, RPS12, RPS13, RPS14B, RPS15, RPS16A, RPS17B, RPS18, RPS19A, RPS20, RPS21, RPS21B, RPS22A, RPS23A, RPS24, RPS25B, RPS26A, RPS27, RPS28B,
RPS3, RPS30, RPS42, RPS4A, RPS5, RPS6A, RPS7A, RPS8A, RPS9B, RRN3, RRNL, RRS1, RSM22, RTA2, RTA4, RTS1, RTT109, RUB1, SAH1, SAM2, SAM4, SAM51, SAP4, SAP5, SAR1,
SCO1, SCW11, SDH12, SDH2, SDH4, SEC12, SEC23, SEC26, SEC27, SEC61, SEC62, SEC65, SEC72, SEF1, SEN1, SER2, SES1, SFH5, SFL2, SGD1, SHA3, SHE3, SHM1, SHM2, SIK1,
SIM1, SIT1, SKO1, SLC1, SLP2, SMF12, SMP3, SNO1, SNR52, SNZ1, SPC2, SPE1, SPE3, SPF1, SPO22, SRP40, SSA2, SSB1, SSC1, SSF1, SSH1, SSN8, SSO2, SSZ1, STE24,
STP2, STT3, SUI2, SUI3, SUN41, SUP35, SUR7, SUV3, SWD2, TAR1, TAZ1, TCC1, TCP1, TEC1, TEF1, TEF2, TEL1, TEM1, THG1, THS1, TIF, TIF11, TIF3, TIF34, TIF35,
TIF4631, TIF5, TIM10, TIM13, TIM17, TIM21, TIM22, TIM23, TIM44, TIM50, TIM54, TIM8, TIM9, TKL1, TLO11, TLO13, TLO16, TMA19, TOM1, TOM20, TOM22, TOM40, TOM6, TOM7, TOM70,
TPK1, TPM2, TRA1, TRM1, TRM9, TRP1, TRR1, TRS20, TSA1, TSA1B, TSR1, TUF1, TVP18, UAP1, UBC4, UBI3, UBP1, UEC1, UME6, URA1, URA3, URA4, URA5, URA6, URA7,
UTP20, UTP22, VAC8, VMA8, VTC3, WBP1, WOR3, WOR4, WRS1, YAH1, YBN5, YDJ1, YFH1, YHB1, YHB5, YME1, YML6, YNK1, YPS7, YRB1, YST1, YTH1, YTM1, ZCF17, ZCF23,
ZCF27, ZDS1, ZUO1, tF(GAA)1, tH(GUG)3, tV(UAC)1

RNA-seq analysis - WT vs TF Deletion (indirect evidence; PMID 32094252). Strain SC5314. Condition: Grown on YNBA supplemented with  glucose for 1 h at 37°C in a shaking incubator (180 rpm). Transcription factor gene deletion. Genes negatively regulated (579):
AAP1, ACF2, ACO2, AGT1, AGC1, AHA1, ALG11, ALT1, AMN1, AMO1, AMO2, APE3, APG7, APR1, ARA1, ARC18, ARC35, ARE2, ARG1, ARG3, ARG4, ARG5,6, ARG8, ARO9, ARP4,
ATG1, ATG9, AUT7, AVT4, AVT7, BAT21, BAT22, BMT1, BMT3, BMT4, BMT6, BMT7, BRO1, BUD16, BUL1, C1_00030C_A, C1_00530C_A, C1_00810W_A, C1_00820W_A, C1_00830W_A, C1_00860W_A, C1_01190C_A, C1_01610C_A, C1_01750W_A, C1_02040C_A,
C1_02380C_A, C1_02390W_A, C1_02780W_A, ATG17, C1_04560W_A, C1_04640W_A, C1_05160C_A, C1_05250W_A, C1_05440C_A, C1_05450W_A, C1_05540C_A, C1_05670W_A, C1_05740C_A, C1_05830W_A, C1_05980W_A, C1_06620C_A, C1_06630W_A, C1_06700W_A, C1_06870C_A, C1_06920C_A, C1_07490C_A, C1_08530W_A, C1_08730W_A, C1_08770W_A, C1_08780W_A,
C1_09310C_A, C1_09340C_A, C1_09780C_A, C1_10060C_A, C1_10090C_A, C1_10410W_A, GPC1, C1_10520W_A, C1_10730W_A, C1_11260C_A, C1_11510C_A, YSF3, C1_11690W_A, C1_11920W_A, C1_11930W_A, CWP419, C1_12150C_A, C1_12240C_A, C1_12430W_A, C1_12720C_A, C1_12930C_A, C1_13430C_A, APL1, C1_14180W_A, C2_00180C_A,
C2_00350W_A, C2_00390C_A, C2_00550W_A, C2_00590W_A, C2_00630C_A, C2_00700W_A, C2_00740C_A, C2_00750W_A, C2_00860C_A, C2_01540W_A, C2_01960C_A, C2_02020W_A, C2_02040W_A, C2_02050C_A, BNA32, C2_02790C_A, C2_02800W_A, C2_02840C_A, BNA31, C2_03020C_A, MNN42, C2_04340C_A, C2_04450W_A, C2_05870W_A, C2_06530W_A,
C2_06770W_A, C2_06890C_A, C2_06930C_A, C2_07650C_A, C2_08460C_A, C2_08620W_A, C2_09930W_A, C2_09960W_A, C2_10000C_A, C2_10300C_A, C3_00190W_A, C3_00210C_A, C3_01060W_A, C3_01180C_A, C3_01280W_A, C3_01620W_A, C3_01900C_A, C3_02060W_A, C3_02080W_A, C3_02090C_A, C3_02140C_A, C3_02660W_A, C3_02900W_A, BET5, C3_03230C_A,
C3_03380W_A, C3_03430C_A, C3_03620C_A, C3_03690W_A, C3_03740W_A, C3_04190W_A, C3_04330C_A, C3_04420W_A, C3_04650W_A, C3_04720C_A, C3_05250C_A, C3_05290C_A, C3_05300C_A, C3_05360C_A, C3_05660C_A, C3_06040W_A, C3_06150W_A, C3_06490W_A, C3_06550C_A, C3_06680C_A, C3_06710W_A, C3_06950W_A, C3_07070C_A, C3_07370W_A, C4_00290C_A,
C4_00420C_A, C4_00500W_A, C4_00680W_A, SMF11, C4_01830C_A, C4_01970W_A, C4_02040W_A, C4_02080W_A, C4_02570C_A, C4_02660W_A, C4_02860W_A, C4_03500C_A, C4_03710C_A, C4_03810W_A, C4_03880W_A, C4_03960W_A, C4_04160W_A, C4_04250W_A, C4_04270W_A, C4_04300C_A, C4_04990C_A, C4_05390W_A, C4_05810W_A, C4_06230C_A, C4_06740C_A,
C5_00800C_A, C5_01440C_A, INP54, PRE4, C5_02450W_A, C5_02830W_A, RUT1, C5_03300C_A, C5_03430W_A, C5_03440W_A, C5_03470C_A, C5_03870C_A, C5_03970W_A, C5_04260W_A, C5_04380C_A, C5_04690C_A, C5_04870W_A, C5_05060C_A, C5_05070W_A, C5_05200C_A, C6_00240C_A, GPX31, C6_01050W_A, C6_01300W_A, C6_01370W_A,
C6_01470W_A, C6_01520W_A, GBU1, C6_01750C_A, C6_01780C_A, C6_01960W_A, C6_02020C_A, C6_02030C_A, C6_02140W_A, C6_02300C_A, C6_02410W_A, C6_02450W_A, C6_02480W_A, C6_02490C_A, C6_02790C_A, C6_02950C_A, C6_03150C_A, C6_03360C_A, C6_03390W_A, C6_03470W_A, C6_03590C_A, C6_03740W_A, C6_03780C_A, C6_03990C_A, C7_00190W_A,
C7_00230W_A, C7_00260C_A, C7_00410C_A, C7_00760C_A, C7_00770W_A, C7_00840C_A, C7_00850W_A, GDA100, C7_01100C_A, C7_01480W_A, C7_01570C_A, C7_01670W_A, C7_02140W_A, C7_02850W_A, C7_02920W_A, C7_03140W_A, C7_03240W_A, C7_03350C_A, C7_03370C_A, C7_03780C_A, C7_03860W_A, CAF16, CAS1, CAT8, CDC27,
CDC47, CDC54, CEX1, CIP1, CPA1, CPA2, CPR6, CPY1, CRN1, CRZ2, CR_00370W_A, CR_00700W_A, CR_01090W_A, CR_01280C_A, CR_01630C_A, ACU1, CR_02300C_A, ATG13, CR_02940C_A, CR_03120W_A, CR_03220C_A, CR_03470W_A, CR_03520C_A, CR_03690W_A, CR_04460C_A,
CR_04760C_A, CR_04870C_A, CR_05010W_A, BIR1, CR_05210W_A, CR_05480W_A, CR_05750W_A, CR_05770W_A, CR_05980W_A, CR_06010W_A, CR_06250W_A, CR_06260W_A, CR_06310W_A, CR_06380C_A, CR_07120C_A, CR_07160C_A, CR_07460C_A, CR_07480W_A, CR_09010C_A, CR_09070C_A, CR_09610C_A, CR_09750C_A, CR_10640W_A, CSA1, CSO99,
CTA1, CTA2, CTA24, CTA26, CTN1, CUE5, CYB2, CYM1, DAL1, DAL4, DAL52, DAL7, DAL9, DAO1, DDC1, DFG5, DLD2, DNA2, DOA4, DQD1, DSE1, DUR1,2, DUR3, ECI1, ECM15,
ECM22, ECM42, ENG1, ERG24, ERG26, ERG4, ERG7, EXO84, FCY23, FDH3, FET99, FGR41, FGR6-3, FGR6-4, FTH1, FUM11, FUR4, GAT1, GDH3, GIN1, GLN1, GLO1, GLO2, GLT1, GND1,
GOR1, GPI7, GPT1, GPX1, GRP1, GSG1, GTT1, GYP7, GYP8, HAK1, HBR2, HGT10, HGT12, HGT3, HIR1, HIS5, HNM4, HOL2, HOM3, HOM6, HRQ2, HRT2, HSE1, HSL1, HSP104,
HSP78, HSP90, HYU1, IDP1, IFF4, IFF5, IFR1, IFU5, IHD2, ILV3, ILV5, ILV6, IPK2, IST1, JEN2, LAP3, LAP4, LAP41, LEU1, LEU2, LEU4, LEU42, LYP1, LYS1, LYS12,
LYS143, LYS2, LYS22, LYS4, LYS9, MAE1, MAF1, MDH1, MEP1, MEP2, MET10, MET13, MLH1, MLS1, MNN22, MRV8, MSH2, MSN4, MYO1, MYO5, NBP35, NCR1, NGT1, NIT2, NPR1,
NTG1, NTH1, NUP, OAC1, OBPALPHA, OPT1, OPT2, OPT3, OPT5, ORC3, PCK1, PCL5, PDK2, PDS5, PEX4, PEX5, PEX7, PGA23, PGA26, PGA38, PHO114, PHO15, PIR1, PLB4.5, PMS1,
PNG2, POL1, POL32, POT1, PPH3, PRB1, PRC2, PRC3, PRD1, PRP13, PRR2, PRX1, PTC4, PTC6, PTR3, PUT4, PXA2, RAD10, RAD14, RAD16, RAD57, RAM2, RBT7, RGD1, RGS2,
RHD1, RIB5, RIM20, RNH1, RNR21, RNY11, RPN10, RPN5, RPN8, RPS27A, RPT1, RPT6, RTA3, RTS1, SAC1, SBA1, SEC2, SEF2, SFC1, SIS1, SMC1, SMC3, SNX4, SPO72, SRD1,
SSA2, SSU1, SSY1, STI1, STP1, STV1, SUL2, SWI6, SYG1, TFA1, TLO1, TLO13, TLO7, TNA1, TPO3, TPS1, TRP5, TSC11, UBA1, UBC8, UBP13, UGA11, UGA32, UGA4, UGA6,
UPC2, VMA13, VMA2, VMA8, VPS1, VPS15, VPS2, VPS20, VPS27, VPS34, VPS35, VPS4, VPS41, VPS51, VPS70, XKS1, XUT1, YDC1, YHM2, YMC2, YOR1, YPT72, ZCF10, ZCF18, ZCF19,
ZCF22, ZCF25, ZCF26, ZCF4

RNA-seq analysis - WT vs TF Deletion (indirect evidence; PMID 32094252). Strain SC5314. Condition: Grown on YNBA supplemented with casamino acids for 1 h at 37°C in a shaking incubator (180 rpm). Transcription factor gene deletion. Genes negatively regulated (1454):
AAP1, AAT21, ABD1, ABP1, ACF2, ACO2, ACS1, ADH1, ADH2, ADH3, ADH5, ADP1, ADR1, AFG1, AGT1, AGA1, AHA1, AHP1, AHP2, ALD5, ALD6, ALK2, ALK6, ALK8, ALR1,
ALS2, ALS4, ALT1, AMO1, AMO2, AMS1, ANT1, AOX1, APE3, APG7, APR1, AQY1, ARA1, ARE2, ARF1, ARG1, ARG11, ARG2, ARG3, ARG81, ARH2, ARO10, ARO3, ARO8, ARO80,
ARR3, ASR1, ASR2, ASR3, ATC1, ATF1, ATG1, ATG15, ATG9, ATM1, ATO1, ATO10, ATO5, ATO6, AUT7, AVT4, AXL1, AYR2, BAT21, BAT22, BBC1, BCY1, BIO32, BLM3, BLP1,
BMT7, BMT8, BNR1, BPH1, BRO1, BTS1, BUB3, BUD14, BUD5, BUL1, BUL4, BZZ1, C1_00030C_A, C1_00190C_A, C1_00310W_A, C1_00410C_A, C1_00530C_A, C1_00570C_A, C1_00580W_A, C1_00630W_A, C1_00830W_A, C1_00860W_A, C1_00880W_A, C1_01040W_A, GAC1,
C1_01220C_A, C1_01340C_A, C1_01360C_A, C1_01400C_A, C1_01460W_A, C1_01540W_A, C1_01610C_A, C1_01630W_A, C1_01750W_A, C1_01890C_A, C1_02020W_A, C1_02060W_A, C1_02220C_A, C1_02270C_A, C1_02320C_A, C1_02390W_A, C1_02470W_A, MNN43, PMP5, C1_02780W_A, C1_02800W_A, C1_02970W_A, TCB3, C1_03120W_A, C1_03150C_A,
C1_03170C_A, C1_03240W_A, C1_03260W_A, C1_03270W_A, C1_03330C_A, C1_03430W_A, SIP3, C1_03460C_A, C1_03510C_A, C1_03720C_A, C1_03870C_A, C1_03990W_A, IFD1, C1_04270C_A, C1_04350C_A, C1_04430C_A, C1_04460C_A, C1_04560W_A, C1_04700C_A, C1_04800C_A, C1_04940C_A, C1_04960C_A, C1_05120W_A, C1_05200C_A, C1_05330C_A,
C1_05370C_A, C1_05440C_A, C1_05450W_A, C1_05540C_A, C1_05670W_A, C1_05890W_A, C1_05930C_A, C1_05980W_A, C1_05990C_A, C1_06350W_A, C1_06390W_A, C1_06430C_A, C1_06660W_A, KIN28, C1_06750W_A, C1_06860W_A, C1_06970C_A, RTT102, C1_07390W_A, C1_07640C_A, C1_07650W_A, C1_07810C_A, ECO1, C1_07840W_A, C1_07850C_A,
C1_08040W_A, OSH2, C1_08240C_A, C1_08390C_A, C1_08530W_A, C1_08780W_A, C1_08840W_A, C1_08860C_A, C1_09000W_A, C1_09060C_A, C1_09110W_A, C1_09240C_A, C1_09300C_A, C1_09310C_A, C1_09340C_A, EFR3, C1_09390W_A, C1_09440W_A, C1_09470C_A, C1_09520C_A, C1_09540W_A, C1_09550W_A, C1_09610W_A, C1_09770W_A, C1_09840C_A,
C1_09910C_A, C1_09980C_A, C1_10060C_A, C1_10090C_A, C1_10140C_A, C1_10170W_A, C1_10230C_A, C1_10240C_A, C1_10280C_A, C1_10310W_A, C1_10340W_A, C1_10420C_A, GPC1, C1_10520W_A, C1_10570C_A, TCB1, C1_10710C_A, C1_10730W_A, C1_10920W_A, C1_11010C_A, C1_11080W_A, C1_11200W_A, C1_11260C_A, C1_11270W_A, C1_11280W_A,
C1_11290W_A, C1_11370C_A, C1_11510C_A, C1_11610C_A, C1_11620W_A, C1_11670W_A, YSF3, C1_11690W_A, C1_11890W_A, C1_11920W_A, C1_11950W_A, C1_12000C_A, C1_12140W_A, C1_12150C_A, C1_12570C_A, C1_12630C_A, MMS2, C1_12670C_A, C1_12800W_A, C1_12840W_A, C1_12880C_A, C1_12910W_A, C1_13240W_A, C1_13250W_A, C1_13380W_A,
C1_13390W_A, C1_13430C_A, C1_13590W_A, C1_13600W_A, C1_13650C_A, C1_14020W_A, C1_14030W_A, C1_14050C_A, C1_14060W_A, C1_14170W_A, C1_14180W_A, C1_14190C_A, C1_14250C_A, C1_14320C_A, C1_14350W_A, AEP3, C2_00180C_A, C2_00270C_A, C2_00280C_A, C2_00350W_A, C2_00390C_A, C2_00420W_A, C2_00510W_A, C2_00540W_A, C2_00550W_A,
C2_00630C_A, C2_00640W_A, C2_00650W_A, C2_00690W_A, C2_00740C_A, C2_00760C_A, C2_00770W_A, C2_00860C_A, C2_00880W_A, C2_00920W_A, C2_00940W_A, C2_01310W_A, C2_01450C_A, C2_01540W_A, C2_01650W_A, C2_01660C_A, C2_01870C_A, C2_02040W_A, C2_02110C_A, ZRT3, C2_02230C_A, C2_02360C_A, C2_02390W_A, C2_02410W_A, VAM6,
C2_02490C_A, C2_02500W_A, C2_02520W_A, C2_02550C_A, C2_02570W_A, BNA32, ECS3, C2_02750C_A, C2_02820C_A, C2_02840C_A, C2_02910W_A, C2_02920W_A, BNA31, C2_03150C_A, C2_03260W_A, C2_03290W_A, C2_03360W_A, C2_03500W_A, C2_03550C_A, MNN42, C2_03760C_A, C2_03780C_A, C2_03910C_A, C2_04000C_A, C2_04130W_A,
RIM111, C2_04400W_A, C2_04410W_A, C2_04480W_A, C2_04830W_A, C2_05130W_A, C2_05380W_A, C2_05570C_A, C2_05770W_A, C2_05810W_A, C2_05860C_A, C2_05990C_A, C2_06430C_A, C2_06490W_A, C2_06510W_A, C2_06630C_A, C2_06710W_A, C2_06780C_A, C2_06890C_A, C2_06980W_A, C2_06990W_A, HSH49, ZTA1, C2_07240C_A, C2_07250C_A,
C2_07270W_A, C2_07410W_A, C2_07440C_A, C2_07580W_A, C2_07620W_A, C2_07630C_A, C2_07760W_A, C2_07790C_A, C2_07860W_A, C2_07870C_A, C2_07910C_A, C2_08090W_A, C2_08170W_A, C2_08260W_A, C2_08330W_A, C2_08390W_A, C2_08460C_A, C2_08510W_A, C2_08520C_A, C2_08660C_A, C2_08690C_A, C2_08830W_A, C2_08960C_A, C2_09000C_A, C2_09070C_A,
C2_09280C_A, C2_09420W_A, C2_09480W_A, C2_09590C_A, C2_09710C_A, C2_09800C_A, C2_09810C_A, C2_09820W_A, C2_09860C_A, C2_09880C_A, C2_09980W_A, C2_10050W_A, ECS1, C2_10170C_A, MET32, C2_10300C_A, C2_10470C_A, MIG2, C2_10600W_A, C2_10630W_A, C2_10650W_A, C2_10670W_A, C2_10870W_A, C3_00050C_A, C3_00120W_A,
C3_00130C_A, C3_00140W_A, C3_00210C_A, C3_00230C_A, C3_00380C_A, C3_00390W_A, C3_00400C_A, C3_00500C_A, C3_00630W_A, EIS1, C3_00910W_A, C3_01060W_A, C3_01130C_A, C3_01220W_A, C3_01230C_A, C3_01280W_A, C3_01310W_A, C3_01420C_A, C3_01540W_A, C3_01620W_A, C3_01790C_A, C3_01900C_A, C3_02060W_A, C3_02070C_A, C3_02080W_A,
C3_02120W_A, C3_02140C_A, C3_02340W_A, C3_02360C_A, C3_02570W_A, C3_02660W_A, C3_02670W_A, C3_02750W_A, C3_02760C_A, C3_02770C_A, C3_02870C_A, C3_02890C_A, C3_02900W_A, C3_02920W_A, C3_02990C_A, C3_03000W_A, C3_03080W_A, C3_03110W_A, C3_03150W_A, C3_03380W_A, C3_03410C_A, C3_03430C_A, C3_03440C_A, C3_03510C_A, C3_03540W_A,
C3_03670W_A, C3_03680W_A, C3_03690W_A, C3_03760W_A, C3_03980C_A, C3_04170W_A, C3_04190W_A, C3_04330C_A, C3_04350C_A, C3_04540C_A, C3_04630W_A, C3_04720C_A, C3_04750W_A, C3_04800C_A, C3_04920C_A, C3_05090C_A, C3_05110W_A, C3_05290C_A, C3_05320W_A, C3_05360C_A, C3_05550C_A, C3_05750C_A, C3_05900W_A, HAL3, C3_06040W_A,
C3_06110C_A, C3_06150W_A, C3_06170C_A, C3_06280W_A, C3_06290W_A, C3_06350W_A, C3_06490W_A, C3_06710W_A, C3_06730W_A, TAF12, C3_06860C_A, C3_06920W_A, C3_06940W_A, C3_07030C_A, C3_07070C_A, C3_07100C_A, C3_07120W_A, C3_07280C_A, C3_07380W_A, C3_07430W_A, C3_07450C_A, C3_07490W_A, C3_07570C_A, C3_07580W_A, C3_07590W_A,
RAD4, C3_07760C_A, C4_00050W_A, C4_00060W_A, C4_00080C_A, C4_00100C_A, C4_00320C_A, C4_00490W_A, C4_00680W_A, C4_00690C_A, C4_00700C_A, C4_00950C_A, C4_01090C_A, C4_01510W_A, C4_01560C_A, ATG11, C4_01830C_A, C4_02040W_A, C4_02150C_A, C4_02160C_A, C4_02190C_A, C4_02200C_A, C4_02210W_A, HQD2, C4_02330C_A,
C4_02340W_A, C4_02620C_A, C4_02660W_A, C4_02670W_A, C4_02700W_A, C4_02720C_A, C4_02740W_A, C4_02860W_A, C4_02920W_A, C4_03000C_A, MGM1, C4_03050C_A, C4_03150W_A, C4_03160C_A, C4_03310C_A, C4_03370C_A, C4_03600C_A, C4_03710C_A, C4_03810W_A, C4_03960W_A, C4_04020C_A, C4_04090C_A, C4_04140W_A, C4_04250W_A, C4_04270W_A,
C4_04330C_A, C4_04400C_A, OMA1, C4_04600C_A, C4_04670C_A, C4_04750W_A, C4_04990C_A, C4_05000W_A, C4_05350W_A, C4_05580C_A, C4_05590W_A, SEG1, C4_05730W_A, C4_05800C_A, C4_05870C_A, C4_05900C_A, C4_05970W_A, C4_05980C_A, REV1, C4_06200W_A, C4_06370C_A, C4_06420W_A, C4_06470W_A, C4_06620C_A, C4_06650W_A,
C4_06670W_A, C4_06710W_A, C4_06730C_A, C4_06860C_A, C4_06910W_A, C4_06940C_A, C4_06950W_A, C4_06960W_A, MNN46, C4_07020C_A, C4_07210W_A, C4_07220C_A, C5_00100C_A, C5_00140C_A, C5_00230C_A, UBC13, C5_00580W_A, C5_00600C_A, C5_00610C_A, C5_00750C_A, C5_00760W_A, SET5, C5_01260W_A, C5_01310W_A, C5_01350W_A,
C5_01420W_A, C5_01430C_A, C5_01470C_A, C5_01560C_A, C5_01890W_A, INP54, C5_01930W_A, C5_02110W_A, C5_02220C_A, PRE4, BUD32, C5_02450W_A, C5_02560C_A, C5_02690W_A, HIR2, C5_02830W_A, SNU66, RUT1, C5_03470C_A, C5_03510C_A, C5_03560W_A, C5_03670C_A, C5_03690W_A, C5_03710C_A, C5_03730W_A,
C5_03740W_A, C5_03770C_A, C5_03940C_A, C5_04030W_A, C5_04050W_A, CWC25, C5_04120C_A, C5_04180W_A, C5_04260W_A, C5_04360C_A, C5_04380C_A, C5_04470C_A, C5_04480C_A, C5_04710W_A, C5_04850W_A, C5_04870W_A, C5_04940W_A, C5_04960W_A, C5_05060C_A, C5_05070W_A, PSY4, C5_05360C_A, C5_05440C_A, C6_00080C_A, C6_00240C_A,
C6_00250W_A, C6_00310W_A, C6_00360C_A, C6_00380C_A, C6_00680C_A, C6_00760W_A, C6_00800C_A, GPX31, AIP5, C6_00930C_A, C6_00980C_A, C6_01200W_A, C6_01450C_A, C6_01490C_A, GBU1, C6_01850W_A, C6_01870C_A, C6_01920C_A, C6_02020C_A, C6_02030C_A, C6_02200C_A, C6_02230W_A, C6_02410W_A, C6_02450W_A, C6_02560W_A,
C6_02620C_A, C6_02650C_A, C6_02660C_A, C6_02790C_A, C6_02800W_A, C6_02950C_A, C6_02970C_A, C6_02990W_A, C6_03050C_A, C6_03180C_A, C6_03240W_A, C6_03290W_A, C6_03300C_A, C6_03320W_A, C6_03330C_A, C6_03360C_A, C6_03470W_A, C6_03520C_A, C6_03530C_A, C6_03540W_A, C6_03590C_A, C6_03600C_A, C6_03620C_A, C6_03780C_A, C6_03800C_A,
PHO80, C6_03820C_A, C6_03880W_A, C6_04400W_A, C6_04470C_A, C6_04550C_A, C6_04650W_A, C7_00200W_A, C7_00240W_A, C7_00260C_A, C7_00420C_A, C7_00770W_A, C7_00850W_A, GDA100, C7_00880C_A, C7_01040C_A, MSC3, C7_01150W_A, C7_01170C_A, MDM12, C7_01430C_A, C7_01650W_A, C7_01670W_A, C7_01910C_A, C7_01960W_A,
C7_01990C_A, C7_02010C_A, C7_02090C_A, C7_02140W_A, C7_02160W_A, C7_02220C_A, C7_02370W_A, C7_02450W_A, C7_02520W_A, C7_02530C_A, C7_02540W_A, C7_02610C_A, C7_02630W_A, C7_02920W_A, C7_02960C_A, C7_03030W_A, C7_03150W_A, C7_03240W_A, C7_03260C_A, C7_03280C_A, C7_03310W_A, C7_03460W_A, C7_03560W_A, C7_03580C_A, C7_03590C_A,
C7_03680W_A, C7_03730C_A, C7_03760W_A, C7_03820C_A, C7_03860W_A, C7_04090C_A, C7_04160W_A, C7_04280C_A, CAP1, CAT1, CAT2, CAT8, CCC1, CCE1, CCN1, CCP1, CDC15, CDC34, CDC37, CDC48, CDH1, CDR11, CDR3, CDR4, CEF1,
CGR1, CHK1, CHT1, CIP1, CIRT4B, CMK1, CMK2, CPR6, CPY1, CRD2, CRG1, CR_00010C_A, CR_00040C_A, CR_00090C_A, CR_00110W_A, NGS1, CR_00220W_A, CR_00270C_A, CR_00370W_A, CR_00420W_A, CR_00470W_A, CR_00660W_A, CR_00690C_A, CR_01090W_A, CR_01280C_A,
CR_01420W_A, CR_01720W_A, CR_01790C_A, CR_01810C_A, CR_02060W_A, CR_02260C_A, CR_02460W_A, CR_02510W_A, CR_02570C_A, CR_02670C_A, CR_02800C_A, CR_02880W_A, ATG13, CR_02940C_A, CR_02960W_A, CR_02970C_A, CR_03000C_A, CR_03220C_A, CR_03230W_A, CR_03300C_A, CR_03310C_A, CR_03320C_A, CR_03330W_A, CR_03340C_A, CR_03440W_A,
CR_03470W_A, CR_03560W_A, CR_03580C_A, CR_03620C_A, CR_03690W_A, CR_03700C_A, CR_03710C_A, CR_03960C_A, CR_04110W_A, ARP5, CR_04220C_A, CR_04350C_A, CR_04490C_A, CR_04500C_A, CR_04760C_A, CR_04820W_A, BIR1, CR_05460W_A, CR_05480W_A, CR_05500C_A, CR_05540C_A, CR_05640C_A, CR_05750W_A, CR_05770W_A, CR_05860W_A,
CR_05980W_A, CR_06010W_A, CR_06090W_A, CR_06100C_A, CR_06140W_A, CR_06230W_A, CR_06250W_A, CR_06260W_A, CR_06290C_A, CR_06550C_A, YBH3, CR_06620W_A, CR_06820W_A, CR_06870C_A, CR_06930W_A, CR_07160C_A, CR_07220C_A, CR_07250C_A, CR_07480W_A, CR_07700W_A, CR_07740W_A, CR_07820W_A, CR_07830C_A, CR_07840C_A, CR_07910C_A,
CR_07940W_A, CR_08000C_A, CR_08040W_A, CR_08050C_A, CR_08080W_A, CR_08200C_A, CR_08270W_A, CR_08310C_A, CR_08420W_A, CR_08470W_A, CR_08650C_A, CR_08670C_A, CR_08830W_A, CR_08880C_A, CR_08920W_A, CR_09010C_A, CR_09060W_A, CR_09070C_A, CR_09100C_A, CR_09140C_A, CR_09150W_A, CR_09190C_A, CR_09460C_A, CR_09610C_A, CR_09700W_A,
CR_09810W_A, CR_09830W_A, CR_09930W_A, CR_09990W_A, CR_10060W_A, CR_10200W_A, CR_10230W_A, CR_10310W_A, PPP1, CR_10430C_A, CR_10510W_A, CR_10630W_A, CR_10640W_A, CR_10810C_A, CSC25, CSH1, CSO99, CSP37, CST5, CTA1, CTA4, CTN1, CTN3, CUE5, CUP1,
